Metabolic pathways of glycerol for the production of various products
Toward glycerol biorefinery: metabolic engineering for the production of biofuels and chemicals from glycerol. Zhen Chen, et al. Biotechnol Biofuels. 2016;9:205. PMC5048440, F1

Metabolic pathways of glycerol for the production of various products. Production of diols, amino acids, organic acids, and biofuels via the catabolic pathway of glycerol are illustrated with different colors: diols, blue; amino acids, green; organic acids, yellow; biofuels, orange. In some microorganisms, glycerol can be dehydrated to 3-hydroxypropionaldehyde (3-HPA) by glycerol dehydratase. 3-HPA can be converted to 1,3-propanediol by alcohol dehydrogenase or 3-hydroxypropionic acid by aldehyde dehydrogenase. Glycerol can also enter the central metabolic pathway via two routes: (1) glycerol kinase and glycerol 3-phosphate dehydrogenase; (2) glycerol dehydrogenase and dihydroxyacetone kinase
